Pathway figure: Reconstructed and redesigned B
Paper: Redesign, Reconstruction, and Directed Extension of the Brevibacterium linens C40 Carotenoid Pathway in Escherichia coli  . Se Hyeuk Kim, et al. Appl Environ Microbiol. 2010 Aug;76(15):5199-5206. PMC2916479, FIG. 1

Caption: Reconstructed and redesigned B. linens carotenoid biosynthetic pathway in the heterologous host E. coli. Carotenogenic enzymes of B. linens, P. ananatis, and R. capsulatus, which were used for the biosynthetic pathway reconstruction, are indicated by boldface letters. Idi (IPP isomerase), IspA (FPP synthase), CrtE (GGPP synthase), CrtB (phytoene synthase), CrtI (phytoene desaturase), CrtYcYd (lycopene cyclase), CrtU (β-carotene desaturase), CrtZ (β-carotene hydrolase), CrtY2 (mutant lycopene cyclase), and CrtA (spheroidene monooxygenase). B. linens 3,3′-dihydroxyisorenieratene biosynthesis is indicated by dashed arrows.
